# MRPL38
Organism: Homo sapiens

Complexes listed under this subunit:
- HT_DM_Cluster102: MRPL23, MRPL30, C2orf15, MRPL38, MRPL18, MRPS30 [Compleat; PMID 22036573]